fumosorinone
Homo sapiens, Comparative Toxicogenomics Database, MeSH C000599091

Fumosorinone results in increased phosphorylation of protein:
- GSK3B, IRS2, MAPK1, MAPK3 (PMID 25796170)

Fumosorinone results in increased phosphorylation of protein modified form:
- INSR (PMID 25796170)

Fumosorinone results in decreased expression of protein:
- PTPN1 (PMID 25796170)

Interactions in context:
- fumosorinone promotes the reaction [INS protein results in increased uptake of Glucose] (PMID 25796170)

Effects on cell and tissue processes:
- fumosorinone results in increased activation of protein kinase B activity, in Hep G2 Cells (PMID 25796170)
- fumosorinone results in increased positive regulation of glucose import, in Hep G2 Cells (PMID 25796170)
